Type: synthetic organic

Targets:
D-dopachrome tautomerase [DDT] (inhibitor, inhibition; pIC50 5.8; human; PMID 41766566)
macrophage migration inhibitory factor (inhibitor, inhibition; pIC50 6.0; human; PMID 41766566)

Ligand: compound 10b [PMID: 41766566]